Organism: Escherichia coli K-12 MG1655
EC: 7.2.2.18
Location: Cell inner membrane; Peripheral membrane protein
General function: Involved in nucleotide binding
Specific function: Part of the binding-protein-dependent transport system for citrate-dependent Fe(3+). Probably responsible for energy coupling to the transport system

Reactions:
ADP + Phosphate + 4 Hydrogen ion + Heme + Nickel(2+) + Iron chelate + Taurine + Molybdate + Magnesium + Fe3+ + Potassium + Polyamine + vitamin B12 + Sulfate + glycerol-3-phosphate + Phosphonate + D-Maltose <=> Adenosine triphosphate + 3 Hydrogen ion + Water (R00086; PMID 21988831)

Metabolites:
Adenosine triphosphate; ADP; Citric acid; Fe(III)dicitrate; Fe3+; Hydrogen ion; Phosphate; Water

Gene Ontology:
Function: adenyl nucleotide binding; adenyl ribonucleotide binding; ATP binding; ATPase activity; binding; catalytic activity; hydrolase activity; hydrolase activity, acting on acid anhydrides; hydrolase activity, acting on acid anhydrides, in phosphorus-containing anhydrides; nucleoside binding; nucleoside-triphosphatase activity; nucleotide binding; purine nucleoside binding; pyrophosphatase activity

References:
PMID 9278503, PMID 7610040, PMID 16738553, PMID 2651410

Protein: Fe(3+) dicitrate transport ATP-binding protein fecE (fecE, b4287, UniProt P15031); also called Iron(III) dicitrate transport ATP-binding protein fecE